ModelSEED biochemistry: compounds

bicornin (cpd33371): formula C48H30O30, charge -2, mass 1088.763; SMILES O=C(O[C@@H]1O[C@@H]2COC(=O)c3cc(O)c(O)c(O)c3Oc3c([O-])cc4c(=O)oc5c(O)c(O)cc(c5c4c3[O-])C(=O)O[C@H]2[C@@H](OC(=O)c2cc(O)c(O)c(O)c2)[C@H]1OC(=O)c1cc(O)c(O)c(O)c1)c1cc(O)c(O)c(O)c1; InChIKey DOTJYWQAPHIAIF-TWNAEOARSA-L; MetaCyc CPD-17780
illudin C (cpd33372): formula C15H20O2, charge 0, mass 232.322; SMILES C=C1C(=O)C2=C(CC(C)(C)C2)[C@](C)(O)C12CC2; InChIKey VHHHVRVVSIKHKN-AWEZNQCLSA-N; MetaCyc CPD-20148
2-[(3S)-3-carboxy-3-(trimethylammonio)propyl]-L-histidine (cpd33373): formula C13H22N4O4, charge 0, mass 298.341; SMILES C[N+](C)(C)[C@@H](CCc1nc(C[C@H]([NH3+])C(=O)[O-])c[nH]1)C(=O)[O-]; InChIKey CBQVLMCHMFGPMX-UWVGGRQHSA-N; synonyms diphthine; MetaCyc CPD-17004
4,5-dichloro-1H-pyrrole-2-carboxylate (cpd33374): formula C5H2Cl2NO2, charge -1, mass 178.982; SMILES O=C([O-])c1cc(Cl)c(Cl)[nH]1; InChIKey MNMMKOBJLQMWLQ-UHFFFAOYSA-M; MetaCyc CPD-20569
tunicamycin A1 (cpd33376): formula C37H60N4O16, charge 0, mass 816.898; SMILES CC(=O)N[C@H]1[C@@H](O[C@@H]2O[C@H](CC(O)[C@H]3O[C@@H](n4ccc(=O)[nH]c4=O)[C@H](O)[C@@H]3O)[C@H](O)[C@H](O)[C@H]2NC(=O)/C=C/CCCCCCCCC(C)C)O[C@H](CO)[C@@H](O)[C@@H]1O; InChIKey YJQCOFNZVFGCAF-HEVRSZQGSA-N; MetaCyc CPD-19367
18,19-dihydrostrictosidine (cpd33377): formula C27H37N2O9, charge 1, mass 533.597; SMILES CC[C@H]1[C@H](O[C@H]2O[C@@H](CO)[C@H](O)[C@@H](O)[C@@H]2O)OC=C(C(=O)OC)[C@H]1C[C@@H]1[NH2+]CCc2c1[nH]c1ccccc21; InChIKey HZZMXWZOTXPILK-AWTFMMIESA-O; MetaCyc CPD-19533
saframycin A (cpd33378): formula C29H30N4O8, charge 0, mass 562.578; SMILES COC1=C(C)C(=O)C2=C(C1=O)[C@@H]1[C@@H]3CC4=C(C(=O)C(OC)=C(C)C4=O)[C@H](CNC(=O)C(C)=O)N3[C@@H](C#N)[C@H](C2)N1C; InChIKey JNEGMBHBUAJRSX-SHUHUVMISA-N; MetaCyc CPD-16513; reaction: presaframycin <=> saframycin A (rxn46794)
D-Araf (cpd33380): synonyms x-dara-PEN-1:4; MetaCyc X-DARA-PEN-1:4
coronalon (cpd33385): formula C19H25NO4, charge 0, mass 331.411; SMILES CCc1cc2c(c(C(=O)N[C@H](C(=O)OC)[C@@H](C)CC)c1)CCC2=O; InChIKey GECUYSIOMPPGPL-GTNSWQLSSA-N; MetaCyc CPD-18752
aurodrosopterin (cpd33386): formula C15H15N9O3, charge 0, mass 369.342; SMILES CC1=C2N=c3c(nc(N)[nH]c3=O)=NCC2C2CNc3[nH]c(=O)[nH]c(=O)c3N12; InChIKey TWJXLQJAXSHJQU-UHFFFAOYSA-N; MetaCyc CPD-16457; reaction: H+ + Pyrimidodiazepine + 7,8-dihydrolumazine <=> H2O + aurodrosopterin (rxn43892)
2-(carboxycarbonyl)benzoate (cpd33387): formula C9H4O5, charge -2, mass 192.128; SMILES O=C([O-])C(=O)c1ccccc1C(=O)[O-]; InChIKey LFLOMAIEONDOLV-UHFFFAOYSA-L; synonyms 2-(carboxycarbonyl)benzoic acid; 2-oxalobenzoate; phthalonate; phthalonic acid; MetaCyc CPD-20935
C105 dolichol (cpd33388): formula C105H172O, charge 0, mass 1450.513; SMILES CC(C)=CCC/C(C)=C/CC/C(C)=C/CC/C(C)=C\CC/C(C)=C\CC/C(C)=C\CC/C(C)=C\CC/C(C)=C\CC/C(C)=C\CC/C(C)=C\CC/C(C)=C\CC/C(C)=C\CC/C(C)=C\CC/C(C)=C\CC/C(C)=C\CC/C(C)=C\CC/C(C)=C\CC/C(C)=C\CC/C(C)=C\CC/C(C)=C\CCC(C)CCO; InChIKey DDXDDOIRCRPFSR-INRZVYOCSA-N; synonyms dolichol-21; MetaCyc CPD-17835
2-ethylhexyl sulfate (cpd33390): formula C8H17O4S, charge -1, mass 209.28; SMILES CCCCC(CC)COS(=O)(=O)[O-]; InChIKey MHGOKSLTIUHUBF-UHFFFAOYSA-M; synonyms 2-EHS(1-); 2-ethylhexyl sulfate oxoanion; MetaCyc CPD-19092; ChEBI 87808; reaction: O2 + 2-Oxoglutarate + 2-ethylhexyl sulfate => CO2 + Succinate + Sulfate + H+ + 2-ethylhexanal (rxn52477)
12-ethyl-8-neopentyl-bacteriochlorophyll c (cpd33392): formula C53H68MgN4O4, charge 0, mass 848.442; SMILES CCc1c2c3[n]4c1=CC1=[N]5->[Mg]46<-[N]4=C(C=3CC2=O)[C@@H](CCC(=O)OC/C=C(\C)CC/C=C(\C)CCC=C(C)C)[C@H](C)C4=C(C)c2c(C)c(C(C)O)c([n]26)C=C5C(C)=C1CC(C)(C)C; MetaCyc CPD-18869
9-methoxycamptothecin (cpd33393): formula C21H18N2O5, charge 0, mass 378.384; SMILES CC[C@@]1(O)C(=O)OCc2c1cc1n(c2=O)Cc2cc3c(OC)cccc3nc2-1; InChIKey XVMZDZFTCKLZTF-NRFANRHFSA-N; MetaCyc CPD-21274
pulcherrimin (cpd33400): formula C12H18Fe2N2O4, charge 4, mass 365.979; SMILES CC(C)Cc1c2[n+](c(CC(C)C)c3[n+]1[O][Fe+][O]3)[O][Fe+][O]2; InChIKey PZBCTJOTVQDBKJ-UHFFFAOYSA-M; MetaCyc CPD-15212; reaction: 2 Fe+3 + Pulcherriminic acid <=> H+ + pulcherrimin (rxn47438)
1-lyso-docosanoyl-PA (cpd33401): formula C25H49O7P, charge -2, mass 492.632; SMILES CCCCCCCCCCCCCCCCCCCCCC(=O)O[C@H](CO)COP(=O)([O-])[O-]; InChIKey HOXQBWKHENFRRC-XMMPIXPASA-L; synonyms 1-lyso-docosanoyl-phosphatidic acid; 2-docosanoyl-LPA; 2-docosanoyl-glycerol 3-phosphate; 2-docosanoyl-lysophosphatidate; 2-docosanoyl-lysophosphatidic acid; MetaCyc CPD-14778; reaction: Glycerol-3-phosphate + Behenoyl-CoA <=> CoA + 1-lyso-docosanoyl-PA (rxn44092)
quercetin 3-O-(4"-O-p-coumaroyl)-glucoside (cpd33402): formula C30H25O14, charge -1, mass 610.527; SMILES O=C(/C=C/c1ccc(O)cc1)O[C@H]1[C@H](O)[C@@H](O)[C@H](Oc2c(-c3ccc(O)c(O)c3)oc3cc([O-])cc(O)c3c2=O)O[C@@H]1CO; InChIKey FUBNYKGNARGHTG-SATUJLNPSA-M; synonyms quercetin 3-O-(4"-O-4-coumaroyl)-glucoside; MetaCyc CPD-14992; reaction: 4-Coumaroyl-CoA + glucosyl 3-quercetin => CoA + quercetin 3-O-(4"-O-p-coumaroyl)-glucoside (rxn43509)
brassinin (cpd33403): formula C11H11N2S2, charge -1, mass 236.349; SMILES CSC(=S)[N-]Cc1c[nH]c2ccccc12; InChIKey QYKQWFZDEDFELK-UHFFFAOYSA-M; MetaCyc CPD-19510; reaction: S-Adenosyl-L-methionine + indol-3-ylmethylcarbamodithiolate <=> S-Adenosyl-homocysteine + H+ + brassinin (rxn47201)
26-degluco-protogracillin (cpd33404): formula C45H74O18, charge 0, mass 903.069; SMILES C[C@@H](CO)CC[C@@]1(O)O[C@H]2C[C@H]3[C@@H]4CC=C5C[C@@H](O[C@@H]6O[C@H](CO)[C@@H](O)[C@H](O[C@@H]7O[C@H](CO)[C@@H](O)[C@H](O)[C@H]7O)[C@H]6O[C@@H]6O[C@@H](C)[C@H](O)[C@@H](O)[C@H]6O)CC[C@]5(C)[C@H]4CC[C@]3(C)C2[C@@H]1C; InChIKey BDBXJBSIFKKSTI-YQYJIEHNSA-N; MetaCyc CPD-15471; reaction: H2O + protogracillin <=> D-Glucose + 26-degluco-protogracillin (rxn46691)
3,3'-dimethylmyricetin (cpd33405): formula C17H13O8, charge -1, mass 345.285; SMILES COc1cc(-c2oc3cc([O-])cc(O)c3c(=O)c2OC)cc(O)c1O; InChIKey ZMQFEBINFTWTLH-UHFFFAOYSA-M; synonyms myricetin 3,3'-dimethyl ether; MetaCyc CPD-14939; reaction: S-Adenosyl-L-methionine + Laricitrin <=> S-Adenosyl-homocysteine + 2 H+ + 3,3'-dimethylmyricetin (rxn43287)
(2Z)-2-amino-3-hydroxy-3-(4-hydroxyphenyl)prop-2-enoate (cpd33408): formula C9H9NO4, charge 0, mass 194.166; SMILES [NH3+]/C(C(=O)[O-])=C(\O)c1ccc(O)cc1; InChIKey WTSMCLMMBYRXFJ-FPLPWBNLSA-N; MetaCyc CPD-15493
eugenol 2-O-beta-D-glucopyranosyl-(1 -> 2)-[O-beta-D-xylopyranosyl-(1 -> 6)]-O-beta-D-glucopyranoside (cpd33409): formula C27H40O16, charge 0, mass 620.603; SMILES C=CCc1ccc(O[C@@H]2O[C@H](CO[C@@H]3OC[C@@H](O)[C@H](O)[C@H]3O)[C@@H](O)[C@H](O)[C@H]2O[C@@H]2O[C@H](CO)[C@@H](O)[C@H](O)[C@H]2O)c(OC)c1; InChIKey XYGWCKIPKQTOCL-UYLZDWGHSA-N; synonyms eugenyl-6-O-beta-D-xylopyranosyl-1,2-beta-D-diglucopyranoside; eugenyl-GXG; MetaCyc CPD-19194; reaction: UDP-glucose + eugenol O-beta-D-xylopyranosyl-(1->6)-O-beta-D-glucopyranoside <=> UDP + H+ + eugenol 2-O-beta-D-glucopyranosyl-(1 -> 2)-[O-beta-D-xylopyranosyl-(1 -> 6)]-O-beta-D-glucopyranoside (rxn59592)
brassicicene F (cpd33410): formula C21H32O5, charge 0, mass 364.481; SMILES COCC1(O)CC[C@@H]2/C1=C\[C@@H]1C(=C(C(C)C)C(=O)[C@]1(C)O)CC(O)[C@@H]2C; InChIKey XADRPXRDEQKIKB-IBNJCLMCSA-N; MetaCyc CPD-16835
fusarinolate (cpd33413): formula C10H12NO3, charge -1, mass 194.21; SMILES C[C@H](O)CCc1ccc(C(=O)[O-])nc1; InChIKey GYQWAMYDGNUNNL-ZETCQYMHSA-M; synonyms fusarinolic acid; MetaCyc CPD-18032; reaction: Fusaric acid => fusarinolate (rxn45888)
dehydrocoelenterazine (cpd33415): formula C26H21N3O3, charge 0, mass 423.47; SMILES O=C1/C(=C/c2ccc(O)cc2)N=C2C(Cc3ccccc3)NC(c3ccc(O)cc3)=CN12; InChIKey QJKOTZANRVBFTI-HAHDFKILSA-N; MetaCyc CPD-20266
7-O-geranyl-2-O,3-dimethylflaviolin (cpd33416): formula C22H26O5, charge 0, mass 370.444; SMILES COC1=C(C)C(=O)c2c(O)cc(OC/C=C(\C)CCC=C(C)C)cc2C1=O; InChIKey JSICQLYEVMVRNL-NTEUORMPSA-N; synonyms 7-geranyloxy-5-hydroxy-2-methoxy-3-methylnaphthalene-1,4-dione; 7-{[(2E)-3,7-dimethylocta-2,6-dien-1-yl]oxy}-5-hydroxy-2-methoxy-3-methyl-1,4-naphthoquinone; 7-{[(2E)-3,7-dimethylocta-2,6-dien-1-yl]oxy}-5-hydroxy-2-methoxy-3-methylnaphthalene-1,4-dione; MetaCyc CPD-16662; ChEBI 78590; reaction: Geranyldiphosphate + 2-O,3-dimethylflaviolin => PPi + 7-O-geranyl-2-O,3-dimethylflaviolin (rxn45410)
2-phenyloxirane-2-carboxylate (cpd33417): formula C9H7O3, charge -1, mass 163.152; SMILES O=C([O-])C1(c2ccccc2)CO1; InChIKey KJOJTPANXQIYQH-UHFFFAOYSA-M; synonyms alpha-phenylglycidate; MetaCyc CPD-19557
keto-L-tagatose 6-phosphate (cpd33418): formula C6H11O9P, charge -2, mass 258.121; SMILES O=C(CO)[C@H](O)[C@H](O)[C@@H](O)COP(=O)([O-])[O-]; InChIKey GSXOAOHZAIYLCY-HCWXCVPCSA-L; synonyms 6-O-phosphonato-L-tagatose; L-tagatose 6-phosphate(2-); MetaCyc CPD-15828; ChEBI 134284; reaction: NAD + Galactitol 1-phosphate <=> NADH + H+ + keto-L-tagatose 6-phosphate (rxn48957)
heptamolybdate (cpd33420): formula Mo7O24, charge -6, mass 1055.566; SMILES O=[Mo++]123(=O)[O-][Mo]4567[O-][Mo++]89(=O)(=O)[O--][Mo++]%10%11(=O)(=O)[O--][Mo++](=O)(=O)([O--]1)([O-]4%10)[O-]25[Mo++]1(=O)(=O)([O--]3)[O--][Mo++](=O)(=O)([O--]8)([O-]61)[O-]79%11; InChIKey PGNMZYJHHXHKJF-UHFFFAOYSA-N; MetaCyc CPD0-2517
acetyl-methanofuran c (cpd33423): formula C36H41N4O17, charge -5, mass 801.736; SMILES CC(=O)NCc1cc(COc2ccc(CCNC(=O)CC[C@H](NC(=O)CC[C@H](NC(=O)C(O)CC(C(=O)[O-])C(CCC(=O)[O-])C(=O)[O-])C(=O)[O-])C(=O)[O-])cc2)co1; InChIKey XJOKLEPARBSMPC-FPVXPQNKSA-I; MetaCyc CPD-17238
Glu-Thr (cpd33424): formula C9H15N2O6, charge -1, mass 247.227; SMILES C[C@@H](O)[C@H](NC(=O)[C@@H]([NH3+])CCC(=O)[O-])C(=O)[O-]; InChIKey JSIQVRIXMINMTA-ZDLURKLDSA-M; synonyms L-glutamyl-L-threonine; MetaCyc CPD-20354
(2R,3S,4S,7R)-3-(acetyloxy)-4,6-dimethyl-10-(2-methylbut-3-en-2-yl)-6,11-diazatetracyclo[7.6.1.02,7.012,16]hexadeca-1(16),9,12,14-tetraen-6-ium (cpd33426): formula C23H31N2O2, charge 1, mass 367.51; SMILES C=CC(C)(C)c1[nH]c2cccc3c2c1C[C@@H]1[C@@H]3[C@@H](OC(C)=O)[C@@H](C)C[NH+]1C; InChIKey OSICWVVWEXKSBD-LFAYTRTRSA-O; synonyms (8beta,9beta)-6,8-dimethyl-2-(2-methylbut-3-en-2-yl)ergolin-6-ium-9-yl acetate; MetaCyc CPD-14469; ChEBI 67147; reaction: DMAPP + (2R,3S,4S,7R)-3-(acetyloxy)-4,6-dimethyl-6,11-diazatetracyclo[7.6.1.02,7.012,16]hexadeca-1(16),9,12,14-tetraen-6-ium => PPi + (2R,3S,4S,7R)-3-(acetyloxy)-4,6-dimethyl-10-(2-methylbut-3-en-2-yl)-6,11-diazatetracyclo[7.6.1.02,7.012,16]hexadeca-1(16),9,12,14-tetraen-6-ium (rxn46335)
12,13-epoxytrichothec-9-en-4-ol acetate (cpd33427): formula C17H24O4, charge 0, mass 292.374; SMILES CC(=O)O[C@@H]1C[C@H]2O[C@@H]3C=C(C)CC[C@]3(C)[C@]1(C)C21CO1; InChIKey HNEGCRMUYSKRRR-DAUWQXBBSA-N; synonyms trichodermin; MetaCyc CPD-18439; reaction: Acetyl-CoA + 12,13-epoxy-trichothec-9-en-4beta-ol <=> CoA + 12,13-epoxytrichothec-9-en-4-ol acetate (rxn43951)
3-sulfanylpentan-1-ol-[CysGly] conjugate (cpd33428): formula C10H20N2O4S, charge 0, mass 264.339; SMILES CCC(CCO)SC[C@H]([NH3+])C(=O)NCC(=O)[O-]; InChIKey QZFZJULECZGUMW-MQWKRIRWSA-N; synonyms S-(5-hydroxypentan-3-yl)-L-cysteinylglycine; MetaCyc CPD-21133; reaction: H2O + 3-sulfanylpentan-1-ol-[CysGly] conjugate <=> Glycine + 3-sulfanylpentan-1-ol-[Cys] conjugate (rxn41862)
3,5-dibromo-2-(2,4-dibromophenoxy)phenol (cpd33430): formula C12H6Br4O2, charge 0, mass 500.786; SMILES Oc1cc(Br)cc(Br)c1Oc1ccc(Br)cc1Br; InChIKey SNCQITRZEBFIRW-UHFFFAOYSA-N; synonyms 6OH-BDE47; MetaCyc CPD-20560; reaction: S-Adenosyl-L-methionine + 3,5-dibromo-2-(2,4-dibromophenoxy)phenol <=> S-Adenosyl-homocysteine + H+ + 1,5-dibromo-2-(2,4-dibromophenoxy)-3-methoxybenzene (rxn44461)
lycotetraose (cpd33432): formula C23H40O20, charge 0, mass 636.557; SMILES OC[C@H]1O[C@@H](O[C@H]2[C@H](O[C@@H]3[C@H](O)[C@@H](O)[C@H](O)O[C@@H]3CO)O[C@H](CO)[C@@H](O)[C@@H]2O[C@@H]2OC[C@@H](O)[C@H](O)[C@H]2O)[C@H](O)[C@@H](O)[C@@H]1O; InChIKey DPSWBCAAYVEQQC-PVWXGCHLSA-N; MetaCyc CPD-18735; reaction: H2O + Tomatine <=> Tomatidine + lycotetraose (rxn59424)
Ile-Ala (cpd33433): formula C9H18N2O3, charge 0, mass 202.253; SMILES CC[C@H](C)[C@H]([NH3+])C(=O)N[C@@H](C)C(=O)[O-]; InChIKey RCFDOSNHHZGBOY-ACZMJKKPSA-N; synonyms L-isoleucyl-L-alanine; MetaCyc CPD-20374